Curated chemical-gene interactions, Comparative Toxicogenomics Database
Organism: Mus musculus

The compound results in increased phosphorylation of protein:
- Akt1, Insr (PMID 21935427)
- Irs1 (PMID 21472246)

The compound results in increased expression of mRNA:
- Insr, Slc2a4 (PMID 21935427)

The compound results in decreased phosphorylation of protein:
- Irs1 (PMID 21472246)

The compound results in increased expression of protein:
- Ppargc1a (PMID 21935427)

Interactions in context:
- [the compound co-treated with Vanadates] promotes the reaction [INS1 protein results in increased uptake of Glucose] (PMID 16842748)
- the compound promotes the reaction [INS1 protein results in increased phosphorylation of INSR protein] (PMID 16842748)
- the compound promotes the reaction [INS1 protein results in increased phosphorylation of MAPK1 protein] (PMID 16842748)
- the compound promotes the reaction [INS1 protein results in increased phosphorylation of MAPK3 protein] (PMID 16842748)
- the compound promotes the reaction [INS1 protein results in increased uptake of Glucose] (PMID 16842748)

Compound: Chromium Compounds (MeSH D017608)
